Ortholog: nitrile hydratase subunit alpha
KEGG ortholog K01721
Symbol: nthA
EC: 4.2.1.84

## Reactions catalysed
  Monocarboxylic acid amide <=> Nitrile + H2O (R02828)
  (Indol-3-yl)acetamide <=> 3-Indoleacetonitrile + H2O (R04020)
  Acrylamide <=> Acrylonitrile + H2O (R05379)
  Benzonitrile + H2O <=> Benzamide (R05596)
  Bromoxynil + H2O <=> 3,5-Dibromo-4-hydroxybenzamide (R07780)
  Phenylacetonitrile + H2O <=> 2-Phenylacetamide (R07854)

## Pathways
  Fluorobenzoate degradation (map00364)
  Tryptophan metabolism (map00380)
  Aminobenzoate degradation (map00627)
  Styrene degradation (map00643)
  Metabolic pathways (map01100)
  Microbial metabolism in diverse environments (map01120)

## Functional classification
  Enzymes > 4. Lyases > 4.2  Carbon-oxygen lyases > 4.2.1  Hydro-lyases > 4.2.1.84  nitrile hydratase

## Cross-references
  GO: 0018822

## References
  Ikehata O et al. Primary structure of nitrile hydratase deduced from the nucleotide sequence of a Rhodococcus species and its expression in Escherichia coli. Eur J Biochem 181:563-70 (1989) PMID:2659343
